MNXR161949: Phospholipid: diacylglycerol acyltransferase (16:0/20:5(5Z,8Z,11Z,14Z,17Z)/18:2(9Z,12Z))

Reaction: 1,2-Diacyl-sn-glycerol(16:0/20:5(5Z,8Z,11Z,14Z,17Z)) (MNXM1091517) + Phosphatidylcholine(16:0/18:2(9Z,12Z)) (MNXM1093722) = 1-16:0-2-lysophosphatidylcholine (MNXM1091649) + Triacylglycerol (16:0/20:5(5Z,8Z,11Z,14Z,17Z)/18:2(9Z,12Z)) (MNXM1094181)
Not balanced or not checked.
Compounds:
- 1,2-Diacyl-sn-glycerol(16:0/20:5(5Z,8Z,11Z,14Z,17Z)) (MNXM1091517; biggM:12dgr160205n3)
- Phosphatidylcholine(16:0/18:2(9Z,12Z)) (MNXM1093722; biggM:pc160182n6)
- 1-16:0-2-lysophosphatidylcholine (MNXM1091649; biggM:1agpc160)
- Triacylglycerol (16:0/20:5(5Z,8Z,11Z,14Z,17Z)/18:2(9Z,12Z)) (MNXM1094181; biggM:tag160205n3182n6)

The same reaction in each source database:
- BiGG PLDAGAT_PALM_EPA_LNA_PC_2_c (Phospholipid: diacylglycerol acyltransferase (16:0/20:5(5Z,8Z,11Z,14Z,17Z)/18:2(9Z,12Z))): 1-16:0-2-lysophosphatidylcholine + Triacylglycerol (16:0/20:5(5Z,8Z,11Z,14Z,17Z)/18:2(9Z,12Z)) = 1,2-Diacyl-sn-glycerol(16:0/20:5(5Z,8Z,11Z,14Z,17Z)) + Phosphatidylcholine(16:0/18:2(9Z,12Z))
